SynGO synapse annotation of SRCIN1
Organism: Homo sapiens
Type: Gene Ontology causal activity model
Rationale: Fig.7: "Endophilin A1 regulates spine morphogenesis via modulating actin cytoskeleton reorganization" - "Quantitative results showed that there was about 2-fold decrease in the intensity of LifeAct-mCherry in spines of neurons silenced for endophilin A1 or p140Cap than that in control (Figure 7B), indicating a decrease in F-actin enrichment in spines by downregulation of the endophilin A1-p140Cap pathway. Moreover, immunofluorescence staining showed that knockdown of endophilin A1 also caused a decrease in the intensity of p140Cap signals in spines (Figure 7C and and7D).7D). Consistently, immunoblotting analysis detected a decrease in p140Cap protein levels in the PSD fraction of endophilin A1-silenced neurons (Figure 7E and and7F).7F). Moreover, knockdown of endophilin A1 or p140Cap reduced the protein levels of cortactin and PSD95 but not drebrin, another cytoskeleton regulator, in the PSD fraction (Figure 7E, 7G-7J). . Together, these data indicate that endophilin A1 regulates the distribution of both p140Cap and cortactin in dendritic spines to modulate enrichment of F-actin during spine morphogenesis." Fig.8: "Endophilin A1-p140Cap regulates spine morphogenesis, synapse formation and synaptic function through cortactin" - "we analyzed spine morphology and synapse formation of cultured hippocampal neurons co-transfected with endophilin A1-shRNA and Flag-tagged cortactin expression constructs. The defects in spine morphology and synapse formation indicated by PSD95 or SYP puncta on dendrites of endophilin A1-silenced neurons were fully rescued by overexpression of cortactin (Figure 8A-8H). Furthermore, the decreased frequency of mEPSCs induced by endophilin A1 knockdown was also rescued by overexpression of p140Cap or cortactin (Figure 8I-8K), indicating that endophilin A1-p140Cap regulates reorganization of actin cytoskeleton through cortactin in spine morphogenesis, synapse formation and synaptic function.". Experimental description: - "Primary neuronal cultures from rat hippocampi ..." - Species of over-expressed p140Cap is not stated in the publication. The authors were contacted for additional information (dd 19/3/2018, [e-mail address]; [e-mail address]). Answer: "Hoi Pim, p140Cap construct komt uit volgende paper - https://www.ncbi.nlm.nih.gov/pubmed/19146815. GFP-p140Cap was generated by cloning human p140Cap cDNA (Di Stefano et al., 2004) into GFP tagged pGW1. Gr. Casper"

Annotated activities:
1. activity of SRCIN1 [PMID 25771685]
   part of: postsynaptic actin cytoskeleton organization (occurs in glutamatergic synapse (part of hippocampal formation)) [PMID 25771685]

Gene products: SRCIN1